Osteoclast differentiation
KEGG reference pathway map04380
Class: Organismal Systems > Development and regeneration

The osteoclasts, multinucleared cells originating from the hematopoietic monocyte-macrophage lineage, are responsible for bone resorption. Osteoclastogenesis is mainly regulated by signaling pathways activated by RANK and immune receptors, whose ligands are expressed on the surface of osteoblasts. Signaling from RANK changes gene expression patterns through transcription factors like NFATc1 and characterizes the active osteoclast.

Interactions and regulation
* CSF1 activates CSF1R.
* CSF1R indirectly activates GRB2 and PIK3R1_2_3/PIK3CA_B_D.
* GRB2 indirectly activates ERK.
* PIK3R1_2_3/PIK3CA_B_D indirectly activates AKT.
* IFNG activates IFNGR1/IFNGR2.
* IFNGR1/IFNGR2 indirectly activates STAT1.
* STAT1 indirectly inhibits TRAF6/TRAF2.
* TRAF6/TRAF2 activates the complex of MAP3K7 + MAP3K7IP1/MAP3K7IP2.
* TRAF6/TRAF2 binds LCK/FYN and GAB2.
* TRAF6/TRAF2 indirectly activates RAC1 and MAP3K14.
* LCK/FYN indirectly activates PIK3R1_2_3/PIK3CA_B_D.
* MAP3K14 activates IKBKA by phosphorylation.
* IKBKA activates RELB/NFKB2 by phosphorylation.
* RELB/NFKB2 induces expression of NFATC1 and IFNB.
* GAB2 binds PLCG2.
* RAC1 activates NOX1 group (NOX1, CYBA, NCF2, NCF1, NCF4).
* IL1A/IL1B activates IL1R1.
* IL1R1 indirectly activates TRAF6/TRAF2.
* CYLD inhibits TRAF6/TRAF2.
* CYLD binds SQSTM1.
* SQSTM1 binds TRAF6/TRAF2.
* TNF activates TNFRSF1A.
* TNFRSF1A activates TRAF6/TRAF2.
* TGFB1/TGFB2 activates TGFBR1/TGFBR2.
* TNFRSF11B inhibits TNFSF11.
* TNFSF11 activates TNFRSF11A.
* TNFRSF11A activates TRAF6/TRAF2.
* TNFRSF11A indirectly activates BTK/TEC.
* TNFRSF11A indirectly activates FCGR1A group (FCGR1A, FCGR2A, FCGR2B, FCGR2C, FCGR3) and TYROBP by phosphorylation.
* BTK/TEC activates PLCG2 by phosphorylation.
* BTK/TEC binds BLNK/LCP2.
* BLNK/LCP2 binds PLCG2.
* FHL2 inhibits TRAF6/TRAF2.
* MAP3K7 indirectly activates MAP2K1, MAP2K6 and MAP2K7 by phosphorylation.
* MAP3K7 activates IKBKB by phosphorylation.
* IKBKB phosphorylates NFKBIA.
* NFKBIA dissociates from NFKB1/RELA.
* NFKB1/RELA induces expression of NFATC1 and IFNB.
* MAP2K6 activates P38 by phosphorylation.
* P38 activates FOS group (FOS, FOSL1, FOSL2, FOSB, JUN, JUND, JUNB) by phosphorylation.
* FOS group induces expression of NFATC1, IFNB, CTSK, ACP5, CALCR and ITGB3.
* MAP2K7 activates JNK by phosphorylation.
* JNK activates FOS group by phosphorylation.
* The complex of OSCAR/LILR + FCGR1A group binds SYK.
* SYK activates BLNK/LCP2 by phosphorylation.
* The complex of TREM2/SIRPA_B1_G + TYROBP binds SYK.
* Hydrogen peroxide indirectly activates P38 and JNK.
* PPP3C/PPP3R activates NFATC1 by dephosphorylation.
* NFATC1 induces expression of CTSK, ACP5, CALCR and ITGB3.
* IFNB activates IFNAR1/IFNAR2.
* IFNAR1/IFNAR2 binds JAK1/TYK2.
* JAK1/TYK2 activates STAT1/STAT2 by phosphorylation.
* STAT1/STAT2 binds IRF9.
* IRF9 indirectly inhibits FOS.
* SOCS1/SOCS3 binds JAK1/TYK2.
* CAMK4 activates CREB1 by phosphorylation.
* CREB1 induces expression of CTSK, ACP5, CALCR, ITGB3 and FOS.
* NR1C3 induces expression of FOS.

Orthologs on the map
* phosphatidylinositol-4,5-bisphosphate 3-kinase catalytic subunit alpha/beta/delta (PIK3CA_B_D, K00922) [EC 2.7.1.153]: human PIK3CA, PIK3CB, PIK3CD, PIK3CG
* cathepsin K (CTSK, K01371) [EC 3.4.22.38]: human CTSK
* nuclear factor NF-kappa-B p105 subunit (NFKB1, K02580): human NFKB1
* phosphoinositide-3-kinase regulatory subunit alpha/beta/delta (PIK3R1_2_3, K02649): human P3R3URF-PIK3R3, PIK3R5, PIK3R1, PIK3R2, PIK3R3
* tumor necrosis factor superfamily, member 2 (TNF, TNFA, K03156): human TNF
* tumor necrosis factor receptor superfamily member 1A (TNFRSF1A, TNFR1, K03158): human TNFRSF1A
* TNF receptor-associated factor 2 (TRAF2, K03173) [EC 2.3.2.27]: human TRAF2
* TNF receptor-associated factor 6 (TRAF6, K03175) [EC 2.3.2.27]: human TRAF6
* serine/threonine-protein phosphatase 2B catalytic subunit (PPP3C, CNA, K04348) [EC 3.1.3.16]: human PPP3CA, PPP3CB, PPP3CC; budding yeast CNA1, CMP2
* growth factor receptor-bound protein 2 (GRB2, K04364): human GRB2
* mitogen-activated protein kinase kinase 1 (MAP2K1, MEK1, K04368) [EC 2.7.12.2]: human MAP2K1
* mitogen-activated protein kinase 1/3 (ERK, MAPK1_3, K04371) [EC 2.7.11.24]: human MAPK1, MAPK3; budding yeast FUS3, KSS1
* proto-oncogene protein c-fos (FOS, K04379): human FOS
* interleukin 1 alpha (IL1A, K04383): human IL1A
* interleukin 1 receptor type I (IL1R1, CD121a, K04386): human IL1R1
* TGF-beta receptor type-2 (TGFBR2, K04388) [EC 2.7.11.30]: human TGFBR2
* Ras-related C3 botulinum toxin substrate 1 (RAC1, K04392): human RAC1
* TAK1-binding protein 1 (MAP3K7IP1, TAB1, K04403): human TAB1
* TAK1-binding protein 2 (MAP3K7IP2, TAB2, K04404): human TAB2
* mitogen-activated protein kinase kinase kinase 7 (MAP3K7, TAK1, K04427) [EC 2.7.11.25]: human MAP3K7
* mitogen-activated protein kinase kinase 7 (MAP2K7, MKK7, K04431) [EC 2.7.12.2]: human MAP2K7
* mitogen-activated protein kinase kinase 6 (MAP2K6, MKK6, K04433) [EC 2.7.12.2]: human MAP2K6
* mitogen-activated protein kinase 8/9/10 (c-Jun N-terminal kinase) (JNK, K04440) [EC 2.7.11.24]: human MAPK8, MAPK9, MAPK10
* p38 MAP kinase (P38, K04441) [EC 2.7.11.24]: human MAPK14, MAPK11, MAPK13, MAPK12; budding yeast HOG1
* nuclear factor of activated T-cells, cytoplasmic 1 (NFATC1, NFAT2, K04446): human NFAT5, NFATC1, NFATC2, NFATC3, NFATC4
* transcription factor AP-1 (JUN, K04448): human JUN
* transcription factor jun-D (JUND, K04449): human JUND
* RAC serine/threonine-protein kinase (AKT, K04456) [EC 2.7.11.1]: human AKT3, AKT1, AKT2
* mitogen-activated protein kinase kinase kinase 14 (MAP3K14, NIK, K04466) [EC 2.7.11.25]: human MAP3K14
* inhibitor of nuclear factor kappa-B kinase subunit alpha (IKBKA, IKKA, K04467) [EC 2.7.11.10]: human CHUK
* nuclear factor of kappa light polypeptide gene enhancer in B-cells 2 (NFKB2, K04469): human NFKB2
* fos-like antigen 1 (FOSL1, K04502): human FOSL1
* interleukin 1 beta (IL1B, K04519): human IL1B
* calcitonin receptor (CALCR, K04576): human CALCR
* TGF-beta receptor type-1 (TGFBR1, ALK5, K04674) [EC 2.7.11.30]: human TGFBR1
* interferon gamma (IFNG, K04687): human IFNG
* interferon regulatory factor 9 (IRF9, ISGF3G, K04693): human IRF9
* suppressor of cytokine signaling 1 (SOCS1, JAB, K04694): human SOCS1
* suppressor of cytokine signaling 3 (SOCS3, CIS3, K04696): human SOCS3
* NF-kappa-B inhibitor alpha (NFKBIA, K04734): human NFKBIA
* transcription factor p65 (RELA, K04735): human RELA
* inositol 1,4,5-triphosphate receptor type 1 (ITPR1, K04958): human ITPR1
* inositol 1,4,5-triphosphate receptor type 2 (ITPR2, K04959): human ITPR2
* inositol 1,4,5-triphosphate receptor type 3 (ITPR3, K04960): human ITPR3
* macrophage colony-stimulating factor 1 receptor (CSF1R, FMS, K05090) [EC 2.7.10.1]: human CSF1R
* interferon receptor 1 (IFNAR1, K05130): human IFNAR1
* interferon receptor 2 (IFNAR2, K05131): human IFNAR2
* interferon gamma receptor 1 (IFNGR1, CD119, K05132): human IFNGR1
* interferon gamma receptor 2 (IFNGR2, K05133): human IFNGR2
* tumor necrosis factor receptor superfamily member 11A (TNFRSF11A, RANK, K05147): human TNFRSF11A
* tumor necrosis factor receptor superfamily member 11B (TNFRSF11B, OPG, K05148): human TNFRSF11B
* interferon beta (IFNB, K05415): human IFNB1
* macrophage colony-stimulating factor 1 (CSF1, MCSF, K05453): human CSF1
* tumor necrosis factor ligand superfamily member 11 (TNFSF11, RANKL, K05473): human TNFSF11
* tyrosine-protein kinase Fyn (FYN, K05703) [EC 2.7.10.2]: human FYN
* P-type Ca2+ transporter type 2A (ATP2A, K05853) [EC 7.2.2.10]: human ATP2A1, ATP2A2, ATP2A3
* spleen tyrosine kinase (SYK, K05855) [EC 2.7.10.2]: human SYK
* lymphocyte cell-specific protein tyrosine kinase (LCK, K05856) [EC 2.7.10.2]: human LCK
* phosphatidylinositol phospholipase C, gamma-2 (PLCG2, K05859) [EC 3.1.4.11]: human PLCG2
* calcium/calmodulin-dependent protein kinase IV (CAMK4, K05869) [EC 2.7.11.17]: human CAMK4
* cyclic AMP-responsive element-binding protein 1 (CREB1, K05870): human CREB1
* serine/threonine-protein phosphatase 2B regulatory subunit (PPP3R, CNB, K06268): human CHP1, PPP3R1, PPP3R2, CHP2; budding yeast CNB1
* low affinity immunoglobulin gamma Fc receptor III (FCGR3, CD16, K06463): human FCGR3B, FCGR3A
* low affinity immunoglobulin gamma Fc receptor II-a (FCGR2A, CD32, K06472): human FCGR2A
* integrin beta 3 (ITGB3, CD61, K06493): human ITGB3
* high affinity immunoglobulin gamma Fc receptor I (FCGR1A, CD64, K06498): human FCGR1A
* leukocyte immunoglobulin-like receptor (LILR, CD85, K06512): human 102725035, LILRB2, 107987425, 107987441, 107987462, LILRB1, LILRB5, LILRB4, LILRA1, LILRB3, LILRA3, LILRA2, 112268336, 112268337, 112268340, LILRA4, LILRA5, LILRA6
* signal-regulatory protein alpha/beta1/gamma (SIRPA_B1_G, CD172, K06551): human SIRPB1, SIRPA, SIRPG
* inhibitor of nuclear factor kappa-B kinase subunit beta (IKBKB, IKKB, K07209) [EC 2.7.11.10]: human IKBKB
* inhibitor of nuclear factor kappa-B kinase subunit gamma (IKBKG, IKKG, K07210): human IKBKG
* lymphocyte cytosolic protein 2 (LCP2, K07361): human LCP2
* tyrosine-protein kinase Tec (TEC, K07364) [EC 2.7.10.2]: human TEC
* Bruton agammaglobulinemia tyrosine kinase (BTK, K07370) [EC 2.7.10.2]: human BTK
* B-cell linker protein (BLNK, K07371): human BLNK
* TYRO protein tyrosine kinase binding protein (TYROBP, DAP12, K07992): human TYROBP
* NADPH oxidase 1 (NOX1, MOX1, K08008): human CYBB, NOX1, NOX3
* cytochrome b-245, alpha polypeptide (CYBA, P22PHOX, K08009): human CYBA
* neutrophil cytosolic factor 2 (NCF2, P67PHOX, K08010): human NCF2
* neutrophil cytosolic factor 1 (NCF1, P47PHOX, K08011): human NCF1
* neutrophil cytosolic factor 4 (NCF4, P40PHOX, K08012): human NCF4
* GRB2-associated-binding protein 2 (GAB2, K08091): human GAB2
* peroxisome proliferator-activated receptor gamma (NR1C3, PPARG, K08530): human PPARG
* ubiquitin carboxyl-terminal hydrolase CYLD (CYLD, USLP2, K08601) [EC 3.4.19.12]: human CYLD
* transcription factor jun-B (JUNB, K09028): human JUNB
* protein FosB (FOSB, K09029): human FOSB
* fos-like antigen 2 (FOSL2, K09030): human FOSL2
* transcription factor RelB (RELB, K09253): human RELB
* transcription factor PU.1 (SPI1, K09438): human SPI1
* microphthalmia-associated transcription factor (MITF, K09455): human MITF
* Janus kinase 1 (JAK1, K11217) [EC 2.7.10.2]: human JAK1
* non-receptor tyrosine-protein kinase TYK2 (TYK2, K11219) [EC 2.7.10.2]: human TYK2
* signal transducer and activator of transcription 1 (STAT1, K11220): human STAT1
* signal transducer and activator of transcription 2 (STAT2, K11221): human STAT2
* low affinity immunoglobulin gamma Fc receptor II-b (FCGR2B, CD32, K12560): human FCGR2B
* transforming growth factor beta-1 (TGFB1, K13375): human TGFB1
* transforming growth factor beta-2 (TGFB2, K13376): human TGFB2
* osteoclast-associated immunoglobulin-like receptor (OSCAR, K14377): human OSCAR
* triggering receptor expressed on myeloid cells 2 (TREM2, K14378): human TREM2
* tartrate-resistant acid phosphatase type 5 (ACP5, K14379) [EC 3.1.3.2]: human ACP5
* four and a half LIM domains protein 2 (FHL2, K14380): human FHL2
* sequestosome 1 (SQSTM1, K14381): human SQSTM1
* low affinity immunoglobulin gamma Fc receptor II-c (FCGR2C, CD32, K16824): human FCGR2C
* nuclear factor of activated T-cells, cytoplasmic 2 (NFATC2, NFAT1, K17332): human NFATC2
* transmembrane protein 64 (TMEM64, K26770): human TMEM64

Compounds
* Hydrogen peroxide (C00027)
* Calcium cation (C00076)
* D-myo-Inositol 1,4,5-trisphosphate (C01245)

Related pathways
* MAPK signaling pathway (map04010)
* Calcium signaling pathway (map04020)
* NF-kappa B signaling pathway (map04064)
* PI3K-Akt signaling pathway (map04151)
* JAK-STAT signaling pathway (map04630)

Cross-references
* GO: 0030316

References
* Takayanagi H et al. Interplay between interferon and other cytokine systems in bone metabolism. Immunol Rev 208:181-93 (2005) doi:10.1111/j.0105-2896.2005.00337.x
* Takayanagi H. New immune connections in osteoclast formation. Ann N Y Acad Sci 1192:117-23 (2010) doi:10.1111/j.1749-6632.2009.05303.x
* Nakashima T and Takayanagi H. Osteoimmunology: crosstalk between the immune and bone systems. J Clin Immunol 29:555-67 (2009) doi:10.1007/s10875-009-9316-6
* Caetano-Lopes J et al. Osteoimmunology--the hidden immune regulation of bone. Autoimmun Rev 8:250-5 (2009) doi:10.1016/j.autrev.2008.07.038
* Lorenzo J et al. Osteoimmunology: interactions of the bone and immune system. Endocr Rev 29:403-40 (2008) doi:10.1210/er.2007-0038
* David JP. Osteoimmunology: a view from the bone. Adv Immunol 95:149-65 (2007) doi:10.1016/S0065-2776(07)95005-1
* Jimi E and Ghosh S. Role of nuclear factor-kappaB in the immune system and bone. Immunol Rev 208:80-7 (2005) doi:10.1111/j.0105-2896.2005.00329.x
* Boyle WJ et al. Osteoclast differentiation and activation. Nature 423:337-42 (2003) doi:10.1038/nature01658
* Darnay BG et al. TRAFs in RANK signaling. Adv Exp Med Biol 597:152-9 (2007) doi:10.1007/978-0-387-70630-6_12
* Baron R. Arming the osteoclast. Nat Med 10:458-60 (2004) doi:10.1038/nm0504-458
* Takayanagi H. Osteoimmunology: shared mechanisms and crosstalk between the immune and bone systems. Nat Rev Immunol 7:292-304 (2007) doi:10.1038/nri2062
* Krum SA et al. Novel functions for NFkappaB: inhibition of bone formation. Nat Rev Rheumatol 6:607-11 (2010) doi:10.1038/nrrheum.2010.133
* Lee NK et al. A crucial role for reactive oxygen species in RANKL-induced osteoclast differentiation. Blood 106:852-9 (2005) doi:10.1182/blood-2004-09-3662
* Shinohara M et al. Tyrosine kinases Btk and Tec regulate osteoclast differentiation by linking RANK and ITAM signals. Cell 132:794-806 (2008) doi:10.1016/j.cell.2007.12.037
* Takayanagi H et al. Stat1-mediated cytoplasmic attenuation in osteoimmunology. J Cell Biochem 94:232-40 (2005) doi:10.1002/jcb.20316
* Jin W et al. Deubiquitinating enzyme CYLD negatively regulates RANK signaling and osteoclastogenesis in mice. J Clin Invest 118:1858-66 (2008) doi:10.1172/JCI34257
* Bai S et al. FHL2 inhibits the activated osteoclast in a TRAF6-dependent manner. J Clin Invest 115:2742-51 (2005) doi:10.1172/JCI24921
* Takayanagi H et al. Signaling crosstalk between RANKL and interferons in osteoclast differentiation. Arthritis Res 4 Suppl 3:S227-32 (2002) doi:10.1186/ar581
* PubMed ids linked to this entry: 12110142, 12748652, 15122243, 15546140, 15817678, 16184196, 16313342, 16313349, 17380158, 17633024, 17869613, 18329366, 18382763, 18451259, 18722561, 19585227, 20392226, 20703218
